Sesquiterpenes
Mus musculus, Comparative Toxicogenomics Database, MeSH D012717

Sesquiterpenes analog results in increased expression of mRNA:
- Hmox1 (PMID 30672058)

Sesquiterpenes analog results in increased expression of protein:
- Hmox1 (PMID 30672058)

Interactions in context:
- Sesquiterpenes analog results in increased expression of and affects the localization of NFE2L2 protein (PMID 30672058)

Effects on cell and tissue processes:
- Sesquiterpenes analog results in increased positive regulation of protein import into nucleus, in RAW 264.7 Cells (PMID 30672058)
- [Sesquiterpenes analog results in increased positive regulation of protein import into nucleus] which affects the localization of NFE2L2 protein, in RAW 264.7 Cells (PMID 30672058)
